indole-3-acetate (Homo sapiens): relations recorded in HumanCyc
These relations were computed from reaction records, so a cited paper may support only one of the underlying steps.

indole-3-acetate is produced from indole-3-acetonitrile; methyl (indol-3-yl)acetate.